Illustration of the mating pathway, initiated by pheromone stimulations, and the filamentous growth pathway, activated by nutrient starvation
Mechanisms and Constraints on Yeast MAPK Signaling Specificity. Bo Hu, et al. Biophys J. 2009 Jun 17;96(12):4755-4763. PMC2712056, F1

(A) Illustration of the mating pathway, initiated by pheromone stimulations, and the filamentous growth pathway, activated by nutrient starvation. Shared components are colored in yellow and details of the interactions can be found in the text. (B) Schematic representation of the core of our model with forward processes indicated in red, backward processes in green, and degradation processes in blue. As input, the model takes the Fus3∗ and Kss1∗ levels. These input variables, called x and y here, activate Ste12 and Tec1, leading to the dimers Ste12-Ste12 (S2) and Ste12-Tec1 (T2), the output of our model. The specificity-determining parameters are indicated and include q, controlling the relative heterodimerization rate of T1 and S1; w, the relative degradation rate of the dimers; Fλ, tuning the Fus3∗-dependent degradation rate of Tec1; FS, adjusting the positive feedback of the gene expression on Ste12; and FT, determining the genetic positive feedback of Tec1.
